ROS and RNS production in phagocytes

Organism: Homo sapiens
Source: Reactome R-HSA-1222556; GO: cell redox homeostasis (GO:0045454)

Part of: Innate Immune System
Contains the pathways:
- Events associated with phagocytolytic activity of PMN cells

The first line of defense against infectious agents involves an active recruitment of phagocytes to the site of infection. Recruited cells include polymorhonuclear (PMN) leukocytes (i.e., neutrophils) and monocytes/macrophages, which function together as innate immunity sentinels (Underhill DM & Ozinsky A 2002; Stuart LM & Ezekowitz RA 2005; Flannagan RS et al. 2012). Dendritic cells are also present, serving as important players in antigen presentation for ensuing adaptive responses (Savina A & Amigorena S 2007). These cell types are able to bind and engulf invading microbes into a membrane-enclosed vacuole - the phagosome, in a process termed phagocytosis. Phagocytosis can be defined as the receptor-mediated engulfment of particles greater than 0.5 micron in diameter. It is initiated by the cross-linking of host cell membrane receptors following engagement with their cognate ligands on the target surface (Underhill DM & Ozinsky A 2002; Stuart LM & Ezekowitz RA 2005; Flannagan RS et al. 2012). When engulfed by phagocytes, microorganisms are exposed to a number of host defense microbicidal events within the resulting phagosome. These include the production of reactive oxygen and nitrogen species (ROS and RNS, RONS) by specialized enzymes (Fang FC et al. 2004; Kohchi C et al. 2009; Gostner JM et al. 2013; Vatansever F et al. 2013). NADPH oxidase (NOX) complex consume oxygen to produce superoxide radical anion (O2.-) and hydrogen peroxide (H2O2) (Robinson et al. 2004). Induced NO synthase (iNOS) is involved in the production of NO, which is the primary source of all RNS in biological systems (Evans TG et al. 1996). The phagocyte NADPH oxidase and iNOS are expressed in both PMN and mononuclear phagocytes and both cell types have the capacity for phagosomal burst activity. However, the magnitude of ROS generation in neutrophils far exceeds that observed in macrophages (VanderVen BC et al. 2009). Macrophages are thought to produce considerably more RNS than neutrophils (Fang FC et al. 2004; Nathan & Shiloh 2000).
The presence of RONS characterized by a relatively low reactivity, such as H2O2, O2˙− or NO, has no deleterious effect on biological environment (Attia SM 2010; Weidinger A & and Kozlov AV 2015). Their activity is controlled by endogenous antioxidants (both enzymatic and non-enzymatic) that are induced by oxidative stress. However the relatively low reactive species can initiate a cascade of reactions to generate more damaging “secondary” species such as hydroxyl radical (•OH), singlet oxygen or peroxinitrite (Robinson JM 2008; Fang FC et al. 2004). These "secondary" RONS are extremely toxic causing irreversible damage to all classes of biomolecules (Weidinger A & and Kozlov AV 2015; Fang FC et al. 2004; Kohchi C et al. 2009; Gostner JM et al. 2013; Vatansever F et al. 2013).
Although macrophages and neutrophils use similar mechanisms for the internalization of targets, there are differences in how they perform phagocytosis and in the final outcome of the process (Tapper H & Grinstein S 1997; Vierira OV et al. 2002). Once formed, the phagosome undergoes an extensive maturation process whereby it develops into a microbicidal organelle able to eliminate the invading pathogen. Maturation involves re-modeling both the membrane of the phagosome and its luminal contents (Vierira OV et al. 2002). In macrophages, phagosome formation and maturation follows a series of strictly coordinated membrane fission/fusion events between the phagosome and compartments of the endo/lysosomal network gradually transforming the nascent phagosome into a phagolysosome, a degradative organelle endowed with potent microbicidal properties (Zimmerli S et al. 1996; Vierira OV et al. 2002). Neutrophils instead contain a large number of preformed granules such as azurophilic and specific granules that can rapidly fuse with phagosomes delivering antimicrobial substances (Karlsson A & Dahlgren C 2002; Naucler C et al. 2002; Nordenfelt P and Tapper H 2011). Phagosomal pH dynamics may also contribute to the maturation process by regulating membrane traffic events. The microbicidal activity of macrophages is characterized by progressive acidification of the lumen (down to pH 4–5) by the proton pumping vATPase. A low pH is a prerequisite for optimal enzymatic activity of most late endosomal/lysosomal hydrolases reported in macrophages. Neutrophil phagosome pH regulation differs significantly from what is observed in macrophages (Nordenfelt P and Tapper H 2011; Winterbourn CC et al. 2016). The massive activation of the oxidative burst is thought to result in early alkalization of neutrophil phagosomes which is linked to proton consumption during the generation of hydrogen peroxide (Segal AW et al. 1981; Levine AP et al. 2015). Other studies showed that neutrophil phagosome maintained neutral pH values before the pH gradually decreased (Jankowski A et al. 2002). Neutrophil phagosomes also exhibited a high proton leak, which was initiated upon activation of the NADPH oxidase, and this activation counteracted phagosomal acidification (Jankowski A et al. 2002).
The Reactome module describes ROS and RNS production by phagocytic cells. The module includes cell-type specific events, for example, myeloperoxidase (MPO)-mediated production of hypochlorous acid in neutrophils. It also highlights differences between phagosomal pH dynamics in neutrophils and macrophages. The module describes microbicidal activity of selective RONS such as hydroxyl radical or peroxynitrite. However, detection of any of these species in the phagosomal environment is subject to many uncertainties (Nüsse O 2011; Erard M et al. 2018). The mechanisms by which reactive oxygen/nitrogen species kill pathogens in phagocytic immune cells are still not fully understood.
References, PMID: 25884116, 25885273, 10922044, 15894272, 19414314, 21910624, 19369951, 20972370, 8790368, 11970843, 15378046, 11927658, 21504950, 11744729, 17850487, 8567729, 9200480, 7219526, 23617726, 23601165, 22194668, 29341828, 18597105, 12061891, 23802986, 27050287, 15365846

Steps, following the curated links (steps without a link are placed after those that make their inputs):

Step 1. Nitric Oxide Synthase (NOS) produces Nitric Oxide (NO)
Nitric oxide synthase (NOS) produces NO from L-arginine. There are three isoforms of NOS, endothelial, neuronal and inducible (eNOS, nNOS, and iNOS) (Alderton WK et al. 2001). The three isozymes are regulated differentially. eNOS and nNOS, which are constitutively expressed in certain cells, are activated by he binding of calcium (Ca2+) and calmodulin (Alderton WK et al. 2001; Feng C 2012). iNOS is induced in response to immunostimulatory signals and once synthesized, iNos is constitutively active (Alderton WK et al. 2001; Aktan F 2004; Pautz A et al. 2010). NO produced by NOS acts as a signalling molecule by diffusing across cell membranes to activate soluble guanylate cyclase (sGC).
Reaction: NADPH + L-Arg + O2 -> NO + L-Citrulline + NADP+
Compartment: cytosol
Catalyst: NOS1,2,3, nitric-oxide synthase activity (EC 1.14.13.39)
Where:
  L-Arg = L-argininium(1+)
  NO = nitric oxide
  L-Citrulline = L-citrulline zwitterion
  NOS1,2,3 = any of NOS1, NOS3, NOS2
References, PMID: 15172174, 22523434, 20438856, 11463332, 19089323
Leads to: step 2, step 6, step 10, step 21
Leads on, in another pathway, to: NO binds to Guanylate Cyclase (in Nitric oxide stimulates guanylate cyclase)

Step 2. Nitric oxide diffuses into the phagosome
Nitric oxide diffuses into the phagosome (Clancy et al. 1994). Although NO has been shown to be critical for control of Mtb infection in mice, its role in human infection is less clear. Instead, the generation of antimicrobial defence molecules including cathelicidin in a vitamin D-dependent pathway is much better established (Fabri et al. 2011, Martineau et al. 2011).
Reaction: NO [cytosol] -> NO [phagocytic vesicle lumen]
References, PMID: 21998409, 8170969, 22025704
Leads to: step 3

Step 3. Nitric oxide enters the bacterium
NO enters the bacterium (Clancy et al. 1994).
Reaction: NO [phagocytic vesicle lumen] -> NO [cytosol]
References, PMID: 8170969

Step 4. Nitric oxide and O2 react to NO2
Nitric oxide reacts with O2 to produce NO2 at neutral pH.
Under normal physiological conditions, when the rates of nitric oxide (NO) production are low, NO can interact directly with biological molecules. Generally, these types of reactions may serve protective regulatory and/or anti-inflammatory functions (Hummel SG et al. 2006; Wink DA et al. 2001). High NO fluxes under pathological conditions enable formation of NO-derived reactive intermediates. The most prevalent NO-derived reactive species produced in vivo are dinitrogen trioxide (N2O3) and peroxynitrite (ONOO-), both of which can mediate additional nitrosative and/or oxidative reactions (Grisham MB et al. 1999; Wink DA & Mitchell JB 1998; Ali AA et al. 2013). N2O3 production requires oxidation of NO first to NO2 which will then combine with NO to form N2O3. Although this reaction is very slow at physiological levels of nitric oxide, it has been suggested that hydrophobic environments, such as those found in the cellular membrane, can accelerate this reaction (Liu X et al. 1997; Moller MN et al. 2007). N2O3 formation regulates the function of many target proteins through the coupling of a nitroso moiety (NO+) to a reactive sulfhydryl group on cysteine, ultimately leading to the formation of RSNO, a process commonly known as S-nitrosylation (Broniowska KA & Hogg N 2012).
Reaction: 2 NO + O2 -> 2 NO2
Compartment: cytosol
Where:
  NO2 = nitrogen dioxide
References, PMID: 9950804, 9482858, 9741580, 11396476, 23402389, 17388608, 22468855, 16443165
Leads to: step 5

Step 5. NO and NO2 react to N2O3
NO2 reacts with NO to produce N2O3 .
Under normal physiological conditions, when the rates of nitric oxide (NO) production are low, NO can interact directly with biological molecules. Generally, these types of reactions may serve protective regulatory and/or anti-inflammatory functions (Hummel SG et al. 2006; Wink DA et al. 2001). High NO fluxes under pathological conditions enable formation of NO-derived reactive intermediates. The most prevalent NO-derived reactive species produced in vivo are dinitrogen trioxide (N2O3) and peroxynitrite (ONOO-), both of which can mediate additional nitrosative and/or oxidative reactions (Grisham MB et al. 1999; Wink DA & Mitchell JB 1998; Ali AA et al. 2013). N2O3 production requires oxidation of NO first to NO2 which will then combine with NO to form N2O3. Although this reaction is very slow at physiological levels of nitric oxide, it has been suggested that hydrophobic environments, such as those found in the cellular membrane, can accelerate this reaction (Liu X et al. 1997; Moller MN et al. 2007). N2O3 formation regulates the function of many target proteins through the coupling of a nitroso moiety (NO+) to a reactive cysteine, ultimately leading to the formation of RSNO, a process commonly known as S-nitrosylation (Broniowska KA & Hogg N 2012).
Reaction: NO + NO2 -> N2O3
Compartment: cytosol
Where:
  N2O3 = dinitrogen trioxide
References, PMID: 9950804, 9482858, 9741580, 11396476, 23402389, 17388608, 22468855, 16443165

Step 6. Superoxide and nitric oxide react to peroxynitrite
Nitric oxide and superoxide rapidly combine to form peroxynitrite (Pryor & Squadrito 1995).
Reaction: NO + O2.- -> ONOO-
Compartment: cytosol
Where:
  O2.- = superoxide
  ONOO- = peroxynitrite
References, PMID: 7762673, 8396550, 20194496
Follows, from another pathway: NOX2 generates superoxide from oxygen (in Detoxification of Reactive Oxygen Species)
Leads to: step 7
Leads on, in another pathway, to: PRDX5 reduces peroxynitrite to nitrite using TXN (in Detoxification of Reactive Oxygen Species)

Step 7. Peroxynitrite enters the bacterium
Peroxynitrite can rapidly permeate biological membranes (Marla et al. 1997, Venugopal et al. 2011).
Reaction: ONOO- [host cell cytosol] -> ONOO- [cytosol]
References, PMID: 21238944, 9405597
Leads to: step 8, step 9

Step 8. Peroxynitrite oxidizes Cys residues
Peroxynitrite anion (ONOO-) is a potent oxidant that mediates oxidation of protein sulfhydryls.
Reaction: Peptidyl-Cys-SH + ONOO- -> Nitrite + Peptidyl-Cys-SOH
Compartment: cytosol
References, PMID: 25433365

Step 9. Peroxynitrite oxidizes Peptide-Methionine residues
Within the bacterial cell, peroxynitrite (ONOO-) is able to oxidize methionine residues on peptides, forming methionine sulfoxide residues with itself being reduced to nitrite (NOO-) (Pryor et al. 1994).
Reaction: ONOO- + Peptide-Methionine -> Peptide-Methionine (S)-Sulfoxide + Nitrite
Compartment: cytosol
References, PMID: 7972029

Step 10. Nitric oxide oxidizes to nitrosyl ion
Production of nitrosyl ion from nitric oxide is much faster when catalyzed by metal ions than via NO2 or N2O3. An alternative mechanism is by reaction with superoxide which is less probable in macrophages because they downregulate pathways leading to superoxide when NO is produced (Kharitonov et al. 1995, Clancy et al. 1994).
Reaction: NO + FeHM -> ferroheme + NO+
Compartment: cytosol
Where:
  FeHM = ferriheme b
  ferroheme = ferroheme b(2-)
  NO+ = oxidonitrogen(1+)
References, PMID: 7499306, 8170969
Leads to: step 11

Step 11. Glutathione scavenges nitrosyl
In the host cell cytosol, glutathione (GSH) scavenges nitrosyl, yielding S-nitrosoglutathione (GSNO). Both GSH and GSNO are effective against Mtb (Venketaraman et al. 2005).
Reaction: GSH + NO+ -> GSNO + H+
Compartment: cytosol
Where:
  GSH = glutathionate(1-)
  GSNO = S-nitrosoglutathione
References, PMID: 15731094

Step 12. Nitrite ion and HNO2 form a conjugated acid-base pair
In the acidic conditions nitrite (NO2-) and nitrous acid (HNO2) present as a conjugated acid-base pair. HNO2 can further react with an additional HNO2 to produce N2O3 (Oldreive C & Rice-Evans C. 2001). N2O3 formation regulates the function of many target proteins through the coupling of a nitroso moiety (NO+) to a reactive cysteine, ultimately leading to the formation of RSNO, a process commonly known as S-nitrosylation (Broniowska KA & Hogg N 2012).
Reaction: H+ + NO2- -> HNO2
Compartment: phagocytic vesicle lumen
Where:
  NO2- = nitrite
  HNO2 = nitrous acid
References, PMID: 9950804, 11697121, 22468855
Leads to: step 13

Step 13. HNO2 produces N2O3
In the acidic conditions nitrite (NO2-) and nitrous acid (HNO2) present as a conjugated acid-base pair. HNO2 can further react with an additional HNO2 to produce N2O3 (Oldreive C & Rice-Evans C. 2001). N2O3 formation regulates the function of many target proteins through the coupling of a nitroso moiety (NO+) to a reactive cysteine, ultimately leading to the formation of RSNO, a process commonly known as S-nitrosylation (Broniowska KA & Hogg N 2012).
Reaction: 2 HNO2 -> H2O + N2O3
Compartment: phagocytic vesicle lumen
References, PMID: 9950804, 11697121, 22468855

Step 14. N2O3 diffuses to phagosome
The uncharged N2O3 molecule is thought to be able to diffuse through the cell membrane (Grisham MB et al. 1999; Basu S et al. 2007)
Reaction: N2O3 [cytosol] -> N2O3 [phagocytic vesicle lumen]
References, PMID: 9950804, 9741580, 11697121, 17982448

Step 15. N2O3 enters bacteria
The uncharged N2O3 molecule is thought to be able to diffuse through the cell membrane (Grisham MB et al. 1999; Basu S et al. 2007)
Reaction: N2O3 [phagocytic vesicle lumen] -> N2O3 [cytosol]
References, PMID: 9950804, 9741580, 11697121, 17982448
Leads to: step 16

Step 16. S-nitrosylation of cysteine residues in proteins by N2O3
S-nitrosylation (SNO) is a selective post-translational protein modification that is mediated by nitric oxide radicals. SNO involves the covalent attachment of nitric oxide (NO) to the sulfur atom of cysteine to produce an S-N=O adduct. SNO critically regulates protein activity, localization and stability (Broniowska KA & Hogg N 2012; Ali AA et al. 2013)
Reaction: Peptidyl-Cys-SH + N2O3 -> Peptidyl-Cys-SNO + Nitrite
Compartment: cytosol
References, PMID: 23402389, 22468855, 17664129

Step 17. NOX2 generates superoxide anion from oxygen
Phagocytic cells kill microorganisms by ingesting them into phagocytic vacuoles (phagosomes). Phagocytosis is accompanied by the activation of the NADPH oxidase (NOX2 complex), a multiprotein enzyme complex, that assembles in the phagosomal membrane (Winterbourn C et al. 2006). The NOX2 complex shuttles electrons from NADPH in the cytoplasm across the membrane to oxygen in the phagosomal lumen converting oxygen into the superoxide radical anion (O2.-). As this electron transfer creates a charge imbalance that would otherwise depolarize the membrane, NADPH oxidase activity is accompanied by activation of the V-ATPase and voltage-gated proton channel (Demaurex N & El Chemaly A 2010; El Chemaly A et al. 2010; Nunes P et al. 2013).
Defects in NADPH oxidase components are associated with chronic granulomatous disease (CGD) (de Oliveira-Junior EB et al. 2011). Phagocytic cells of CGD patients are unable to produce superoxide ion, and their efficiency in bacterial killing is significantly impaired (Johnston RB Jr et al. 1975; de Oliveira-Junior EB et al. 2011). In addition, macrophages from CGD patients exhibit abnormal function because these cells release higher levels of anti-inflammatory cytokines and lower levels of proinflammatory cytokines in response to bacterial stimuli (Rahman FZ et al. 2009).
Reaction: NADPH [cytosol] + 2 O2 [phagocytic vesicle lumen] -> H+ [cytosol] + NADP+ [cytosol] + 2 O2.- [phagocytic vesicle lumen]
Catalyst: NOX2 complex:RAC2:GTP [phagocytic vesicle membrane], superoxide-generating NAD(P)H oxidase activity (EC 1.6.3)
Where:
  NOX2 complex:RAC2:GTP = complex of RAC2:GTP, NOX2 complex
  RAC2:GTP = complex of RAC2, GTP
  NOX2 complex = complex of p-T233-NCF2, p-6S-NCF1, flavocytochrome b558 catalytic core, p-T154,S315-NCF4
  p-T233-NCF2: with O-phospho-L-threonine at 233
  p-6S-NCF1: with O-phospho-L-serine at 303, O-phospho-L-serine at 304, O-phospho-L-serine at 320, O-phospho-L-serine at 328, O-phospho-L-serine at 345, O-phospho-L-serine at 348
  flavocytochrome b558 catalytic core = complex of CYBB, CYBA
  p-T154,S315-NCF4: with O-phospho-L-threonine at 154, O-phospho-L-serine at 315
References, PMID: 20693294, 166094, 17074761, 19740382, 23980663, 21204900, 11970843, 10029572, 20026664
Follows, from another pathway: RAC2:GTP binds NOX2 complex (in RHO GTPases Activate NADPH Oxidases)
Leads to: step 18, step 21
Leads on, in another pathway, to: Myeloperoxidase (MPO) produces hypochlorous acid (HOCl) (in Events associated with phagocytolytic activity of PMN cells)

Step 18. Superoxide anion dismutates to H2O2
Within the phagosome, two superoxide anions (O2.-) can react with each other and two H+ molecules to form oxygen and hydrogen peroxide (H2O2)(Root RK & Metcalf JA 1977; Fridovich I 1978; Johnston RB Jr et al. 1975; Rada B & Leto TL 2008; Winterbourn CC & Kettle AJ 2013). This dismutation of superoxide can occur spontaneously and is faster at lower pH. Unlike superoxide anion, which is short-lived and local in its effect, hydrogen peroxide is longer-lasting and membrane-permeable, so it can diffuse away from the site of production. H2O2 can react with a limited range of biocompounds, but the derivatives of H2O2 such as hydroxyl radical are far more reactive.
Reaction: 2 H+ + O2.- -> H2O2
Compartment: phagocytic vesicle lumen
References, PMID: 22881869, 210504, 166094, 18511861, 17074761, 199619
Leads to: step 19, step 20

Step 19. Hydrogen peroxide enters the bacterium
Unlike superoxide anion, which is short-lived and local in its effect, hydrogen peroxide is longer-lasting and membrane-permeable, so it can diffuse away from the site of production (Winterbourn CC et al. 2006). Though H2O2 can permeate bacteria, it is unlikely to be directly bactericidal at the concentrations achieved in the phagosome. Its relatively benign nature is explicable in terms of its chemistry. Although it has a high two-electron reduction potential (H2O2/H2O;1.77V) and is therefore a strong oxidant, a high activation energy makes it a kinetically sluggish oxidant of most biomolecules (Winterbourn CC et al. 2006). However, the derivatives of H2O2 such as hydroxyl radical (OH.) are far more reactive (Root RK & Metcalf JA 1977; Winterbourn CC et al. 2006). Hydroxyl radical is produced by interaction of Fe2+ with hydrogen peroxide (Fenton reaction). Rates of reaction with iron-sulfur clusters are sufficiently fast for H2O2 to damage dehydratases and kill bacteria by mechanisms in which site-directed Fenton chemistry targets vulnerable molecules in the bacterial cytosol and the bacterial DNA (Keyer K & Imlay JA 1996; Jang S & Imlay JA 2007).
Reaction: H2O2 [phagocytic vesicle lumen] -> H2O2 [cytosol]
References, PMID: 17074761, 10922044, 17102132, 199619, 8942986
Leads to: step 24

Step 20. H2O2 oxidizes Cys residues to form Cys-sulfenic acid
In the phagosome, hydrogen peroxide (H2O2) is formed from the dismutation of superoxide that occurs either spontaneously or via reactions catalyzed by myeloperoxidase (MPO). Even though H2O2 is generated from superoxide at a high rate, it stabilizes in the low micromolar range (Winterbourn CC 2008; Winterbourn CC & Kettle AJ 2013). H2O2 is efficiently consumed by MPO to generate HOCl. If chloride is limited, MPO functions more as a catalyst for removal of superoxide and H2O2. Although H2O2 can permeate bacteria, it is unlikely to be directly bactericidal at the concentrations achieved in the phagosome (Winterbourn CC & Kettle AJ 2013). H2O2 reacts rapidly with heme proteins, thus MPO is likely to be its main target within phagosomes (Paumann-Page M et al. 2013; Winterbourn CC 2013). H2O2 can oxidize thiol proteins (Paulsen CE & Carroll KS 2013; Winterbourn CC 2013). The initial oxidation product of the cysteine (Cys) residue is sulfenic acid (Cys‐SOH) (Wall SB et al. 2012; Paulsen CE & Carroll KS 2013; Trujillo M et al 2016). The Cys‐SOH is highly reactive, its stability is influenced by neighboring cysteine residues (Cys‐SH), which can generate a more stable disulfide bond. The formation of disulfide bridges, either between the same or different polypeptide chains, is important for protein structure and folding, and is often involved in the regulation of protein function. Alternatively, sulfenic acids can be overoxidized to form irreversible sulfinic acid (Cys‐SO2H) or sulfonic acid (Cys‐SO3H) (Wall SB et al. 2012; Paulsen CE & Carroll KS 2013; Trujillo M et al 2016).
Reaction: Peptidyl-Cys-SH + H2O2 -> H2O + Peptidyl-Cys-SOH
Compartment: phagocytic vesicle lumen
References, PMID: 22881869, 24035742, 23849856, 23049513, 26329537, 23514336

Step 21. Superoxide and nitric oxide react to peroxynitrite in the phagosome
Inside the phagosome, nitric oxide and superoxide react at diffusion controlled rates with each other to yield peroxynitrite (Prolo C et al. 2014; Ferrer-Sueta G & Radi R 2009).
Reaction: NO + O2.- -> ONOO-
Compartment: phagocytic vesicle lumen
References, PMID: 7762673, 8396550, 20194496, 19267456, 24281946

Step 22. Peroxynitrite and carbon dioxide react to nitrosoperoxycarbonate
Peroxynitrite anion rapidly reacts with carbon dioxide to yield a reactive adduct, nitrosoperoxycarbonate anion (ONOOCOO-), which can participate in oxidation and nitration processes, thus redirecting the primary reactivity of peroxynitrite (Denicola A et al. 1996).
Reaction: ONOO- + CO2 -> nitrosoperoxycarbonate
Compartment: cytosol
References, PMID: 8806753

Step 23. Superoxide anion reacts with Fe-S cluster
Iron-sulfur (Fe-S) clusters are ubiquitous, evolutionary ancient and functionally versatile prosthetic groups found in a variety of metalloproteins. In most Fe-S proteins, the clusters function as electron-transfer groups in mediating one-electron redox processes. Fe-S clusters may also participate in iron/sulfur storage or regulate enzyme activity and substrate binding. As stress sensors, Fe-S clusters may regulate gene expression. Fe-S clusters have variable compositions such as 2Fe-2S, 3Fe-4S, 4Fe-4S centers. Solvent-exposed [4Fe-4S](2+) clusters are sensitive to oxidation and can be damaged (or disassembled) by reactive oxygen species. Superoxide (O2.-) and hydrogen peroxide (H2O2) oxidize [4Fe-4S](2+) into unstable [4Fe-4S](3+) intermediate, which is degraded to a [3Fe-4S](+) cluster. This process releases free iron (Fe(2+)) and inactivates the enzyme. High concentration of Fe(2+) under oxidative stress elevates ROS toxicity by catalyzing Fenton reaction that generates hydroxyl radical (OH.) from H2O2. Hydroxyl radical reacts with all macromolecules, including proteins, peptidoglycans, lipids or DNA.
Reaction: O2- [cytoplasm] + peptide:Fe4S4 [cytoplasm] + 2 H+ [cytoplasm] -> peptide:Fe3S4 [cytoplasm] + Fe2+ [cytosol] + H2O2 [cytoplasm]
Where:
  O2- = superoxide
  peptide:Fe4S4 = complex of Peptide, Fe4S4(2+)
  Fe4S4(2+) = tetra-mu3-sulfido-tetrairon(2+)
  peptide:Fe3S4 = complex of Peptide, Fe3S4(1+)
  Fe3S4(1+) = tri-mu-sulfido-mu3-sulfido-triiron(1+)
Leads to: step 24

Step 24. Hydrogen peroxide and Fe2+ react to hydroxyl, hydroxide and Fe3+
Hydrogen peroxide (H2O2) is membrane-permeable and relatively stable, so it can diffuse away from the site of production (Winterbourn CC et al. 2006). Though H2O2 can permeate bacteria, it is unlikely to be directly bactericidal at the concentrations achieved in the phagosome. The derivatives of H2O2 such as hydroxyl radical (OH.) are far more reactive (Root RK & Metcalf JA 1977; Winterbourn CC et al. 2006). Hydroxyl radical is produced by interaction of free ferrous iron (Fe2+) with hydrogen peroxide (Fenton-like reaction). The increase of free Fe2+ concentration within the bacterial cell is associated with superoxide (O2.-) that oxidatively attacks iron-sulfur [4Fe-4S] clusters of dehydratases such that they release ferrous iron, which can then rapidly react with H2O2 (Liochev SI & Fridovich I 1994). Thus, H2O2 may damage dehydratases and kill bacteria by mechanisms in which site-directed Fenton chemistry targets vulnerable molecules in the bacterial cytosol and the bacterial DNA (Keyer K & Imlay JA 1996; Jang S & Imlay JA 2007).
Reaction: Fe2+ + H2O2 -> OH- + Fe3+ + HO.
Compartment: cytosol
Where:
  OH- = hydroxide
  HO. = hydroxyl
References, PMID: 8299992, 17074761, 17102132, 199619, 8942986
Leads to: step 25

Step 25. Hydroxyl radical reacts with the base and sugar moiety of DNA
The hydroxyl radical (•OH) is a highly reactive oxygen species (ROS) that efficiently reacts with nearby biomolecules at diffusion-controlled rates of reaction. The generation of •OH by Fenton type-driven reactions is believed to take place in a site-specific manner, for example, involving metal ions in close proximity or bound to DNA (Cadet J & Wagner JR 2013).
Hydroxyl radical reacts with both the basepairs of DNA and the sugar moiety in the oligonucleotides (Dedon PC 2008; Cadet J & Wagner JR 2014). •OH reacts with 2'-deoxyribose in DNA by H abstraction from all its carbons leading to five C-centered radicals (Dedon PC 2008; Cadet J & Wagner JR 2013). The abstraction at C1' gives 2-deoxyribonolactone, the abstraction at C5′ gives 3′-phosphoglycoaldehyde, and abstraction at C4′ gives an intermediate unsaturated dialdehyde that can couple with cytosine to form a DNA inter- or intrastrand cross-link (Dedon PC 2008; Sczepanski JT et al. 2011; Cadet J & Wagner JR 2013). In addition, the C5′-centered radicals of 2-deoxyribose can react with the purine ring in the same nucleoside to produce 8,5'-cyclo-2′-deoxyguanosine (8,5'-cyclo-dGuo) or 8,5'-cyclo-2′-deoxyadenosine (8,5'-cyclo-dAdo), which are among the major lesions in DNA that are formed by attack of hydroxyl radical (Jaruga P et al. 2002; Chatgilialoglu C et al. 2011).
Reaction: dA, dG within DNA [cytoplasm] + HO. [cytosol] -> 8,5'-cdA, cdG within DNA [cytoplasm] + H2O [cytosol]
Where:
  dA, dG within DNA = any of deoxyadenosine, dG
  deoxyadenosine = 2'-deoxyadenosine
  dG = 2'-deoxyguanosine
  8,5'-cdA, cdG within DNA = any of 8,5'-cdA, 8,5'-cdG
  8,5'-cdA = 8,5'-cyclo-2'-deoxyadenosine
  8,5'-cdG = 8,5'-cyclo-2'-deoxyadenosine
References, PMID: 9707545, 23378590, 11888287, 21903404, 24820329, 18052112, 22276778, 21221459

Step 26. Hydroxyl-initiated lipid peroxidation
The hydroxyl radical reacts instantaneously with any biological molecule (RH) from which it can abstract a hydrogen atom. The resulting free radical is more stable and hence longer-lived than the hydroxyl radical.
Membranes are formed by amphiphilic lipids which in most cases studied are glycerophospholipids, composed of two fatty acids, a glycerol moiety, a phosphate group and a variable head group. Bacterial membranes present a large diversity of amphiphilic lipids, including phosphatidylglycerol, phosphatidylethanolamine, cardiolipin and the less frequent phospholipids such as phosphatidylcholine and phosphatidylinositol. Bacteria can also form phosphorus-free membrane lipids such as ornithine lipids, sulfolipids, diacylglyceryl-N,N,N-trimethylhomoserine, glycolipids, diacylglycerol, hopanoids and others. Commonly, the hydrophobic moieties of amphiphilic membrane lipids are formed by linear fatty acids that can be saturated or unsaturated (containing often one and rarely two or more double bonds). (OH.)-dependent abstraction of a hydrogen atom from an unsaturated fatty acid initiates the process of lipid peroxidation by generating a lipid radical, which rapidly adds oxygen to form a lipid peroxyl radical LOO. (not shown here). The peroxyl radicals in turn can further react with lipid molecules to continue the chain reaction, producing lipid hydroperoxides (LOOH), that can break down to more radical species
Reaction: Unsaturated lipid [plasma membrane] + HO. [cytosol] -> Lipid-OOH [plasma membrane] + H2O [cytosol] + Lipid radical [plasma membrane]
References, PMID: 9717713, 23802986

Step 27. Intraphagosomal pH is lowered to 5 by V-ATPase
The function of V-type proton pumping ATPases is basically the same as that of F-type ATPases, except that V-ATPases cannot synthesize ATP from the proton motive force, the reverse reaction of pumping. When pumping, ATP hydrolysis drives a 120 degree rotation of the rotor which leads to movement of three protons into the phagosome (Adachi et al. 2007).
Reaction: 3 H+ [cytosol] -> 3 H+ [phagocytic vesicle lumen]
Catalyst: V-ATPase [phagocytic vesicle membrane], proton transmembrane transporter activity
Where:
  V-ATPase = complex of ATP6V1, ATP6V0
  ATP6V1 = complex of ATP6V1B trimer, ATP6V1H, ATP6V1C, ATP6V1E, ATP6V1F, ATP6V1D, ATP6V1A trimer, ATP6V1G dimer
  ATP6V1B trimer = complex of 3 ATP6V1B
  ATP6V1B = any of ATP6V1B1, ATP6V1B2
  ATP6V1C = any of ATP6V1C1, ATP6V1C2
  ATP6V1E = any of ATP6V1E1, ATP6V1E2
  ATP6V1A trimer = complex of 3 ATP6V1A
  ATP6V1G dimer = complex of 2 ATP6V1G
  ATP6V1G = any of ATP6V1G1, ATP6V1G2, ATP6V1G3
  ATP6V0 = complex of ATP6V0E, ATP6V0C hexamer, ATP6V0A, ATP6V0B, ATP6V0D
  ATP6V0E = complex of ATP6V0E2, ATP6V0E1(2-81)
  ATP6V0C hexamer = complex of 6 ATP6V0C
  ATP6V0A = complex of TCIRG1, ATP6V0A4, ATP6V0A1, ATP6V0A2
  ATP6V0D = complex of ATP6V0D2, ATP6V0D1
References, PMID: 17662945
Leads to: step 28

Step 28. Protonation of superoxide
Superoxide gets protonated (Korshunov & Imlay 2002).
Reaction: H+ + O2.- -> hydroperoxyl
Compartment: phagocytic vesicle lumen
References, PMID: 11849539
Leads to: step 29

Step 29. Hydroperoxyl enters the bacterium
Superoxide can enter the bacterium when acidic conditions apply. Together with a proton it forms the uncharged hydroperoxyl radical (OOH·) which is membrane permeable (Nathan & Shiloh 2000, Zahrt & Deretic 2002, Warner & Mizrahi 2006, Spagnolo et al, 2004).
Reaction: hydroperoxyl [phagocytic vesicle lumen] -> hydroperoxyl [cytosol]
References, PMID: 15155722, 11970850, 10922044, 16847086

Step 30. HV1-mediated H+ transfer
The NADPH oxidase complex (NOX2) assembles in the phagosomal membrane upon activation to shuttles electrons from NADPH in the cytoplasm across the membrane to oxygen in the phagosomal lumen converting oxygen into the superoxide radical anion (O2.-) (Winterbourn CC et al. 2006). The large flux of electrons across the membrane-bound NOX2 complex together with H+ release during the oxidation and regeneration of NADPH in cytosol create a charge imbalance that depolarizes the membrane. To compensate the membrane depolarization NADPH oxidase activity is accompanied by activation of a voltage-gated proton (HV1) channel (Demaurex N & El Chemaly A 2010; El Chemaly A et al. 2010; Petheo GL et al. 2010; Kovacs I et al. 2014; Henderson LM et al. 1987, 1988; Nunes P et al. 2013). Proton channels extrude the cytosolic acid, repolarize the phagosomal membrane, and deliver cytosolic protons to the phagocytic vesicle lumen (Henderson LM et al. 1987, 1988; Morgan D et al. 2009; El Chemaly A et al. 2010).
The crucial function of voltage gated proton channels in compensating the electrogenic activity of NADPH oxidase during phagocytosis was demonstrated in human phagocytes (DeCoursey TE et al. 2000; Morgan D et al. 2009; Petheo GL et al. 2010; Kovacs I et al. 2014; Henderson LM et al. 1987, 1988). Hv1 knockout (KO) mice have been shown to lack detectable proton current in bone marrow or peripheral blood phagocytic cells (Morgan D et al. 2009; Ramsey IS et al. 2009; El Chemaly A et al. 2010; Capasso M et al. 2010). Furthermore, VSOP/Hv1-/- mouse cells had a more acidic cytosol, were more depolarized, and produced less superoxide and hydrogen peroxide than neutrophils from wild-type mice (Morgan D et al. 2009; El Chemaly A et al. 2010).
HV1 channels differentially regulate the phagosomal pH in neutrophils and macrophages. In macrophages, HV1 channels contributed to rapid phagosomal acidification together with V-ATPases, proton transporters, that are delivered to nascent phagosomes to generate a transmembrane pH gradient of >4 (El Chemaly A et al, 2014). In contrast, HV1 channels maintained a higher pH by sustaining high-level ROS production that is thought to inhibit V-ATPase accumulation on phagosomes in neutrophils (Jankowski A et al. 2002). In a 2015 study using a probe that is more sensitive at higher pH, an average pH closer to 9 was measured in individual phagosomes in neutrophils (Levine AP et al. 2015). The early alkalization of neutrophil phagosomes was also linked to proton consumption during the generation of hydrogen peroxide (Segal AW et al. 1981; Levine AP et al. 2015). Neutrophil phagosomes also exhibited a high proton leak, which was initiated upon activation of the NADPH oxidase, and this activation counteracted phagosomal acidification (Jankowski A et al. 2002).
Reaction: H+ [cytosol] -> H+ [phagocytic vesicle lumen]
Catalyst: HV1 channel [phagocytic vesicle membrane], voltage-gated monoatomic cation channel activity (active unit: HVCN1)
Where:
  HV1 channel = complex of 2 HVCN1
References, PMID: 17074761, 19372380, 2825632, 21124855, 24415791, 25885273, 20134026, 7219526, 10823889, 2848506, 20139987, 23980663, 24985354, 11744729, 20026664, 19805063

Step 31. NRAMP1 transports divalent metal ions across phagosomal membranes of macrophages
Natural resistance-associated macrophage proteins (NRAMPs) regulate macrophage activation for antimicrobial activity against intracellular pathogens. They do this by mediating bivalent metal ion transport across macrophage membranes and the subsequent use of these ions in the Fenton/and or Haber–Weiss reactions of free radical formation.
The human gene SLC11A1 encodes NRAMP1 (Kishi F, 2004; Kishi F and Nobumoto M, 1995) which can utilize the protonmotive force to mediate divalent iron (Fe2+), zinc (Zn2+) and manganese (Mn2+) influx to or efflux from phagosomes in an antiport mechanism (Goswami et al., 2001).
Reaction: Divalent metals transported by NRAMP1 [cytosol] + H+ [phagocytic vesicle lumen] -> Divalent metals transported by NRAMP1 [phagocytic vesicle lumen] + H+ [cytosol]
Catalyst: SLC11A1 [late endosome membrane], metal cation:proton antiporter activity
Where:
  Divalent metals transported by NRAMP1 = any of Zn2+, Fe2+, Mn2+
References, PMID: 8537108, 11237855, 7980580
Follows, from another pathway: SLC39A1-4 transports Zn2+ from extracellular region to cytosol (in Zinc influx into cells by the SLC39 gene family); hZIP5 mediates zinc uptake by cells (in Zinc influx into cells by the SLC39 gene family); ZIP6 and ZIP14 mediate zinc influx into cells (in Zinc influx into cells by the SLC39 gene family); ZIP7 mediates zinc efflux from the endoplasmic reticulum (in Zinc influx into cells by the SLC39 gene family); ZIP8 mediates zinc influx into cells (in Zinc influx into cells by the SLC39 gene family); hZIP10 mediates zinc influx into cells (in Zinc influx into cells by the SLC39 gene family); SLC11A2 cotransports Fe2+, H+ from extracellular region to cytosol (in Metal ion SLC transporters)

Members (sub-pathways included) (36): ATP6V0A1, ATP6V0A2, ATP6V0A4, ATP6V0B, ATP6V0C, ATP6V0D1, ATP6V0D2, ATP6V0E1, ATP6V0E2, ATP6V1A, ATP6V1B1, ATP6V1B2, ATP6V1C1, ATP6V1C2, ATP6V1D, ATP6V1E1, ATP6V1E2, ATP6V1F, ATP6V1G1, ATP6V1G2, ATP6V1G3, ATP6V1H, CYBA, CYBB, HVCN1, LPO, MPO, NCF1, NCF2, NCF4, NOS1, NOS2, NOS3, RAC2, SLC11A1, TCIRG1